Asap2, Crkl, Was, Pex13, Rapgef1 mouse PMID:25982384
Organism: Mus musculus
Type: Gene Ontology causal activity model

Activities:
1. protein binding, enabled by Crkl [PMID 25982384]
   occurs in: brain [PMID 25982384]

2. protein binding, enabled by Asap2 [PMID 25982384]
   occurs in: brain [PMID 25982384]

3. protein binding, enabled by Was [PMID 25982384]
   occurs in: brain [PMID 25982384]

4. protein binding, enabled by Pex13 [PMID 25982384]
   occurs in: liver [PMID 25982384]

5. protein binding, enabled by Rapgef1 [PMID 25982384]
   occurs in: brain [PMID 25982384]

6. protein binding, enabled by Pex13 [PMID 25982384]
   occurs in: brain [PMID 25982384]

Gene products: Asap2, Crkl, Pex13, Rapgef1, Was